UCF 101
organism not stated, Comparative Toxicogenomics Database, MeSH C501517

UCF 101 results in decreased activity of protein:
- HTRA2 (PMID 15967379)
